YNL095C (SGD:S000005039)
Organism: Saccharomyces cerevisiae S288C
Type: Gene Ontology causal activity model

Annotated activities:
- YNL095C has no recorded biological process [no data found: GO_REF:0000015]
- YNL095C has no recorded molecular function [no data found: GO_REF:0000015]
Other statements:
- YNL095C (located in endoplasmic reticulum) [high throughput direct assay: PMID 26928762]